SynGO synapse annotation of Ctnna2
GO-CAM causal activity model. Organism: Mus musculus.
Rationale: AlphaN-catenin is an actin interactor. The paper examines the effect of alphaN-catenin deletion on the postsynaptic dynamics of the actin cytoskeleton in spines. Figure 2 examines the rate of spin mobility, as estimated using time-lapse imaging in cultured mouse neurons transfected with an EGFP-tagged actin. In the alphaN-catenin knockout, the change in spine length is higher (indicating higher mobility), and in the alphaN-catenin over-expressing neurons the rate is lower (Quantified in Figure 2e,f). Figure 4: monitoring of spines using time-lapse imaging in cultured mouse neurons transfected with an EGFP-tagged actin. Identical dendrites were analyzed over a period of 10 days. The rate of unchanged spines was highest in alphaN-catenin overexpressing neurons and lowest in the KO neurons. Conversely, the rate of disappearing spines was highest in KO neurons and lowest in the over-expressing neurons. Figure 5 shows that only the deletion of the actin-binding domain of alphaN-catenin (Fig. 5a, 1-870) leads to an increase in the number of spines (Fig. 5c) as seen for the over expression of the WT construct, indicating that the actin-binding site is mediating the effect of alphaN-catenin on the stability of spines. Taken together, these data suggest that the lack of-, or the over expression of alphaN-caenin affects the spin stability through its interaction with the actin cytoskeleton.. Experimental description: For figure 2 and 4 and 5, KO data: '...Hippocampal neurons from E17 mice or E18 Sprague-Dawley rats were plated...' For the overexpression construct in figure 2, 4, and 5: no available information of the species of the cDNA.
Gene products: Ctnna2

Annotated activities:
1. activity of Ctnna2 [cell-based assay, confocal microscopy, knockout, over expression analysis: PMID 15034585]
   part of: modification of postsynaptic actin cytoskeleton (occurs in hippocampal formation) [PMID 15034585]